A drug

## Properties
Formula: C12H12N6O10S2. 2Na
Exact mass: 509.9852
Mol weight: 510.37

## Efficacy
Antibacterial, Cell wall biosynthesis inhibitor

## Targets
penicillin binding protein

## Pathways of the targets
Peptidoglycan biosynthesis (ko00550)

## Class
Antibacterial
DG01710  beta-Lactam antibiotic
DG01454  Monobactam
DG01804  Oxyimino beta-lactam

Name of this drug: Carumonam sodium (JP18/USAN)
KEGG drug D01560
Also called: CRMN; Amasulin (TN)

## Classification
Anatomical Therapeutic Chemical (ATC) classification > J ANTIINFECTIVES FOR SYSTEMIC USE > J01 ANTIBACTERIALS FOR SYSTEMIC USE > J01D OTHER BETA-LACTAM ANTIBACTERIALS > J01DF Monobactams > J01DF02 Carumonam
Drug groups > Antibacterial > DG01710  beta-Lactam antibiotic > DG01454  Monobactam > DG00590  Carumonam
Drug groups > Antibacterial > DG01804  Oxyimino beta-lactam > DG00590  Carumonam
Antimicrobials > Antibacterials > Cell wall biosynthesis inhibitor, beta-lactam > Monobactam
Drugs listed in the Japanese Pharmacopoeia > Chemicals

## Comment
Same as: C13016
ATC code: J01DF02
Chemical structure group: DG00590

## Cross-references
CAS: 86832-68-0
PubChem: 7848623
ChEBI: 31363 55486
LigandBox: D01560
NIKKAJI: J39.453J
